Candidate Homo sapiens genes, from OCR of the figure and alias matching: VSX1, PINK1, PRKN, PARK7

Caption: In this issue of the JCI, Xiong et al. report that Pink1, Parkin, and DJ-1 bind to each other and form a PPD E3 ligase complex in which Pink1 and DJ-1 modulate Parkin-dependent ubiquitination and subsequent degradation of substrates via the proteasome (). Previous work suggests that the Pink1/Parkin pathway regulates mitochondrial integrity and promotes mitochondrial fission in Drosophila (–). (A) Parkin and DJ-1 may be recruited to the mitochondrial outer membrane during stress (, ) and interact with Pink1. These interactions may facilitate the ligase activity of Parkin, thereby facilitating the turnover of molecules that regulate mitochondrial dynamics and mitophagy. The PPD complex may have other roles in the cytosol that result in degradative ubiquitination () and/or relay information from mitochondria to other cellular compartments. (B) Alternatively, Pink1 may be released from mitochondria after cleavage to interact with DJ-1 and Parkin in the cytosol. A and B differ in the site of action of the PPD complex and the cleavage status of Pink1. The complex forms on the mitochondrial outer membrane potentially containing full-length Pink1 in A, and in the cytosol with cleaved Pink1 in B. The question marks indicate speculative connections. Note that lack of DJ-1 function results in phenotypes that are distinct from the mitochondrial phenotypes observed in null mutants of Pink1 or Parkin in Drosophila (, , , , ). Thus, although the PPD complex is illustrated here as regulating mitochondrial fission, the role of DJ-1 in vivo remains to be clarified. (C) It is also possible that the action occurs in the cytosol and is independent of the function of Pink1/Parkin in regulating mitochondrial integrity and function.
Paper: Protein degradation in Parkinson disease revisited: it’s complex. Han Li, et al. J Clin Invest. 2009 Mar 2;119(3):442-444. PMC2648670, F1
Pathway figure: Protein degradation in Parkinson disease revisited: it’s complex
